(3beta,9beta)-4alpha-demethyl-4alpha-formyl-9,19-cyclolanost-24-en-3-ol (cpd46789) in ModelSEED biochemistry

formula C30H48O2, charge 0, mass 440.708; SMILES CC(C)=CCC[C@@H](C)[C@H]1CC[C@@]2(C)[C@@H]3CC[C@H]4[C@](C)(C=O)[C@@H](O)CC[C@@]45C[C@@]35CC[C@]12C; InChIKey HPCOTHKWIJPKNI-BPYUMQNDSA-N

MetaCyc CPD-23707

Formed in:
- O2 + 2 H+ + 2 FERROCYTOCHROME-B5 + (3beta,9beta)-4alpha-demethyl-4alpha-methylhydroxy-9,19-cyclolanost-24-en-3-ol <=> 2 H2O + 2 FERRICYTOCHROME-B5 + (3beta,9beta)-4alpha-demethyl-4alpha-formyl-9,19-cyclolanost-24-en-3-ol (rxn59511)
Consumed in:
- O2 + H+ + 2 FERROCYTOCHROME-B5 + (3beta,9beta)-4alpha-demethyl-4alpha-formyl-9,19-cyclolanost-24-en-3-ol <=> H2O + 2 FERRICYTOCHROME-B5 + (3beta,9beta)-4alpha-demethyl-4alpha-carboxy-9,19-cyclolanost-24-en-3-ol (rxn60274)